Relations of Homo sapiens DNMT3A in PhosphoSitePlus, through Pathway Commons

DNMT3A has its phosphorylation controlled by CSNK2A1 [PMID 21983960, 23749302, 25066127, 27251275]; MAPK1 [PMID 19664995, 20068231, 20363803, 21406692, 21983960, 23749302 and 3 more].